Class: enzyme

Ligands:
compound 12c [PMID: 16516466] (inhibitor, inhibition; pKi 6.1; human; PMID 16516466)

Target: ADAMTS1
Family: M12: Astacin/Adamalysin
Genes: human ADAMTS1; mouse Adamts1; rat Adamts1